A glycan

## Properties
- Mass: 2224
- Composition: (Gal)2 (GlcNAc)4 (Man)3 (Neu5Ac)2

This glycan is (Gal)2 (GlcNAc)4 (Man)3 (Neu5Ac)2.
KEGG glycan G00251
